A compound

[Properties]
* Formula: C10H8O
* Exact mass: 144.0575
* Mol weight: 144.17

[Reactions]
* (1R,2S)-Naphthalene 1,2-oxide <=> this compound (R07009)
* (1S,2R)-Naphthalene 1,2-oxide <=> this compound (R07010)
* this compound <=> 1,4-Dihydroxynaphthalene (R07018)

[Pathways]
* Metabolism of xenobiotics by cytochrome P450 (map00980)
* Naphthalene family (map07114)

Name of this compound: 1-Naphthol
KEGG compound C11714
Also called: alpha-Naphthol

[Cross-references]
* CAS: 90-15-3
* PubChem: 13879
* ChEBI: 10319
* PDB-CCD: 1NP[PDBj]
* NIKKAJI: J3.911J
